# CHGA
Organism: Homo sapiens
Identifier: P10645
Protein name: Chromogranin-A

Regulation collected from pathway and interaction resources:
- CREB1 (Cyclic AMP-responsive element-binding protein 1) induces transcription of CHGA [ExTRI, GEREDB, NTNU.Curated, RegNetwork, SIGNOR, TRED, DoRothEA confidence D; PMID 10197763, 10567198, 10570944, 12456801, 17889508, 22449227, 9276735, 9466982, 9658190, 9852054]
- SP1 (Transcription factor Sp1) induces transcription of CHGA [ExTRI, NTNU.Curated, SIGNOR, TRRUST, DoRothEA confidence D; PMID 12456801, 17889508, 1819225, 9852054]
- REST (RE1-silencing transcription factor) represses transcription of CHGA [ENCODE-proximal, GEREDB, NTNU.Curated, ReMap, TRRUST, DoRothEA confidence B; PMID 17064356, 19118055, 22449227]
- ASCL1 (Achaete-scute homolog 1) induces transcription of CHGA [GEREDB, NTNU.Curated; PMID 17090547, 22449227]
- EGR1 (Early growth response protein 1) induces transcription of CHGA [DoRothEA-A, ExTRI, NTNU.Curated, PAZAR, RegNetwork, SIGNOR, TFactS, TRED, TRRUST, DoRothEA confidence A; PMID 12456801, 17889508]
- CTNNB1 (Catenin beta-1) induces transcription of CHGA [TRRUST; PMID 21551321]
- EBF1 (Transcription factor COE1) induces transcription of CHGA [NTNU.Curated; PMID 15054865]
- LEF1 (Lymphoid enhancer-binding factor 1) induces transcription of CHGA [ExTRI, NTNU.Curated, TRRUST, DoRothEA confidence D; PMID 21551321]
- Transcription factors without a cited paper, each induces transcription of CHGA: JUN [RegNetwork, TFactS, TRED, TRRD, DoRothEA confidence A]

Intercellular roles and location: ecm, extracellular, intracellular, secreted